2-methylbutyryl-ACP (cpd11495) in ModelSEED biochemistry

formula C16H29N2O8PRS, charge -2, mass 441.0

Synonyms: 2-methylbutanoyl-ACP

Formed in:
- 2-Methylbutyryl-CoA + ACP <=> CoA + H+ + 2-methylbutyryl-ACP (rxn05358, EC 2.3.1.0)
Consumed in:
- Malonyl-acyl-carrierprotein- + 2-methylbutyryl-ACP <=> CO2 + ACP + 4-methyl-3-oxo-hexanoyl-ACP (rxn05359, EC 2.3.1.0)